# Chs5p/Arf-1binding proteins (ChAPs)
Organism: Saccharomyces cerevisiae S288C
Source: CYC2008 curated catalogue

Subunits:
- ARF1
- BCH1
- BCH2
- BUD7
- CHS5
- CHS6

Method: Affinity Capture-Western,Co-purification,Affinity Capture-MS
References: PMID 16498409